LARP4: innate immunity interactions
Curated in InnateDB. Organism: Homo sapiens.

- APP interacts with LARP4 (physical association). protein array, PMID 21832049